15 reactions in ModelSEED biochemistry, ordered through shared intermediates.

1. rxn01451 | (S)-3-Hydroxybutanoyl-CoA:NAD+ oxidoreductase | NAD + (S)-3-Hydroxybutyryl-CoA <=> NADH + H+ + Acetoacetyl-CoA | EC 1.1.1.211, 1.1.1.35; dG'0 2.1 +/- 1.7 kcal/mol (openTECR)
2. rxn00178 | Acetyl-CoA:acetyl-CoA C-acetyltransferase | 2 Acetyl-CoA <=> CoA + Acetoacetyl-CoA | EC 2.3.1.9; dG'0 5.7 +/- 0.6 kcal/mol (openTECR)
3. rxn02167 | (S)-3-Hydroxybutanoyl-CoA hydro-lyase | (S)-3-Hydroxybutyryl-CoA <=> H2O + Crotonyl-CoA | EC 4.2.1.-, 4.2.1.17, 4.2.1.55; dG'0 0.8 +/- 0.3 kcal/mol (openTECR)
4. rxn00868 | Butanoyl-CoA:(acceptor) 2,3-oxidoreductase | NADH + H+ + Crotonyl-CoA => NAD + Butyryl-CoA | EC 1.3.1.44, 1.3.8.1; dG'0 -13.7 +/- 0.7 kcal/mol (eQuilibrator)
5. rxn00874 | butanoyl-CoA:acetyl-CoA C-butanoyltransferase | Acetyl-CoA + Butyryl-CoA <=> CoA + 3-Oxohexanoyl-CoA | EC 2.3.1.16, 2.3.1.9; dG'0 7.2 +/- 0.5 kcal/mol (eQuilibrator)
6. rxn03249 | (S)-hydroxyhexanoyl-CoA:NAD+ oxidoreductase | NAD + (S)-Hydroxyhexanoyl-CoA <=> NADH + H+ + 3-Oxohexanoyl-CoA | EC 1.1.1.211, 1.1.1.35; dG'0 2.9 +/- 1.8 kcal/mol (openTECR)
7. rxn03250 | (S)-Hydroxyhexanoyl-CoA hydro-lyase | (S)-Hydroxyhexanoyl-CoA <=> H2O + (2E)-Hexenoyl-CoA | EC 4.2.1.-, 4.2.1.17, 4.2.1.74; dG'0 0.2 +/- 0.0 kcal/mol (openTECR)
8. rxn10010 | trans-2-hexenoyl-CoA  reductase (NAD+) | NADH + H+ + (2E)-Hexenoyl-CoA => NAD + Hexanoyl-CoA | EC 1.3.1.44; dG'0 -15.2 +/- 0.6 kcal/mol (eQuilibrator)
9. rxn37162 | hexanal dehydrogenase | NADP + CoA + hexanal <=> NADPH + H+ + Hexanoyl-CoA | EC 1.2.1.-; dG'0 -1.6 +/- 0.4 kcal/mol (eQuilibrator)
10. rxn37163 | hexanal dehydrogenase | NAD + CoA + hexanal <=> NADH + H+ + Hexanoyl-CoA | EC 1.2.1.-; dG'0 -1.6 +/- 0.4 kcal/mol (eQuilibrator)
11. rxn19093 | HEXANOL-RXN.c | NAD + hexanol <=> NADH + H+ + hexanal | EC 1.1.1.-; dG'0 6.9 +/- 0.3 kcal/mol (eQuilibrator)
12. rxn23006 | hexanal dehydrogenase | CoA + hexanal + NAD-P-OR-NOP <=> H+ + Hexanoyl-CoA + NADH-P-OR-NOP | EC 1.2.1.-
13. rxn20651 | pyruvate oxidoreductase | CoA + Pyruvate + Oxidized-ferredoxins <=> CO2 + Acetyl-CoA + H+ + Reduced-ferredoxins | EC 1.2.7.1
14. rxn43338 | unnamed reaction | CoA => 2 Acetyl-CoA
15. rxn45876 | unnamed reaction | CoA + Pyruvate + 2 Oxidized-ferredoxins <=> CO2 + Acetyl-CoA + H+ + 2 Reduced-ferredoxins

The MetaCyc pathway above is pyruvate fermentation to hexanol (engineered).
Classes: Fermentation of Pyruvate; Fermentation to Alcohols; ; Generation of Precursor Metabolite and Energy